Reaction: 2 S-adenosyl-L-homocysteine (MNXM1102167) + N(omega),N(omega)-dimethyl-L-arginine residue (MNXM158236) + 4 H(+) (MNXM1) = 2 S-adenosyl-L-methionine (MNXM1363767) + Protein-L-Arginines (MNXM680854)
Mass and charge balanced.
Compounds:
- S-adenosyl-L-homocysteine (MNXM1102167; chebi:57856), C14H20N6O5S, charge 0, SMILES NC1=NC=NC2=C1N=CN2[C@@H]1O[C@H](CSCC[C@H]([NH3+])C(=O)[O-])[C@@H](O)[C@H]1O
- N(omega),N(omega)-dimethyl-L-arginine residue (MNXM158236; chebi:61896), C8H16N4O*2, charge 0, SMILES [*]N[C@@H](CCCNC(=N)N(C)C)C([*])=O
- H(+) (MNXM1; mnx:PROTON), H, charge 1, SMILES [H+]
- S-adenosyl-L-methionine (MNXM1363767; chebi:59789), C15H23N6O5S, charge 1, SMILES C[S+](CC[C@H]([NH3+])C(=O)[O-])C[C@H]1O[C@@H](N2C=NC3=C2N=CN=C3N)[C@H](O)[C@@H]1O
- Protein-L-Arginines (MNXM680854; seedM:cpd27935), C6H14N4O*2, charge 2, SMILES [*][NH2+][C@@H](CCCNC(N)=[NH2+])C([*])=O

The same reaction in each source database:
- ModelSEED: 2 S-Adenosyl-L-methionine + Protein-L-Arginines = 2 S-Adenosyl-homocysteine + 2 H+ + Protein-N-omega-dimethyl-arginine

Names: type I protein arginine methyltransferase
EC numbers: 2.1.1.319 (type I protein arginine methyltransferase)
Source identifiers: ModelSEED rxn47460
MetaNetX MNXR187455
